CHAF1A: innate immunity interactions
Curated in InnateDB. Organism: Homo sapiens.

PLCG1 interacts with CHAF1A (physical association). peptide array, PMID 17474147